MNXR199745: reaction in the MetaNetX namespace

Reaction: malonyl-CoA (MNXM1106093) + curacin intermediate-[CurL polyketide synthase] (MNXM1562686) + a holo acp domain within [CurM polyketide synthase] (MNXM1562835) + 2 H(+) (MNXM1) + NADPH (MNXM738702) = CO2 (MNXM13) + curacin intermediate-[CurM polyketide synthase] (MNXM1562687) + a holo acp domain within [CurL polyketide synthase] (MNXM1562834) + NADP(+) (MNXM5) + CoA (MNXM727276)
Mass and charge balanced.

The same reaction in each source database:
- MetaCyc RXN-23053: curacin intermediate-[CurL polyketide synthase] + a holo acp domain within [CurM polyketide synthase] + malonyl-CoA + NADPH + 2 H+ => curacin intermediate-[CurM polyketide synthase] + a holo acp domain within [CurL polyketide synthase] + coenzyme A + NADP+ + CO2
